Organism: Homo sapiens
Source: DisGeNet, disease

Members (41):
1. BHMT2, BNC2, CASK, CBFB, CHUK, COL2A1, DLG1, EGF, FGF10, FGF2, FGF3, FGF7, FGF8, FGF9, FGFR1, FGFR2, FGFR3, FZD4, IRF6, KIF7, MNT, MSX1, MTHFS, MTR, MYC, NEDD4L, NOS3, PDGFRA, PTCH1, RARG, RYK, SATB2, SIM2, SLC19A1, SPRY2, SUMO1, TGFB1, TGFB2, TGFB3, TP63, TYMS

Category: Cleft Palate